6-carboxy-5,6,7,8-tetrahydropterin ammonia-lyase
KEGG reaction R10002

## Equation
6-Carboxy-5,6,7,8-tetrahydropterin <=> 7-Carboxy-7-carbaguanine + Ammonia

## Compounds
- Ammonia (C00014, NH3)
- 6-Carboxy-5,6,7,8-tetrahydropterin (C20239, C7H9N5O3)
- 7-Carboxy-7-carbaguanine (C20248, C7H6N4O3)

## Substrate-product pairs
- 6-Carboxy-5,6,7,8-tetrahydropterin / 7-Carboxy-7-carbaguanine (RC02989)

## Pathways
- Folate biosynthesis (map00790)
- Metabolic pathways (map01100)

## Enzymes
- 7-carboxy-7-deazaguanine synthase (EC 4.3.99.3)

## Orthologs
- 7-carboxy-7-deazaguanine synthase (queE, K10026): E. coli queE

## Comment
- radical SAM
